di-n-hexyl phthalate
Rattus norvegicus, Comparative Toxicogenomics Database, MeSH C027387

Di-n-hexyl phthalate results in decreased expression of mRNA:
- Aldh2, Cyp11b2, Cyp46a1, Cyp51, Dhcr7, Ebp, Fdps, Idi2l3, Insig1, Ldlr, Mvd, Nr0b1, Nsdhl, Tm7sf2 (PMID 33983380)
- Cyp11a1, Cyp11b1, Cyp17a1, HSD3B, Inha, Insl3, Rhoxf10, Scarb1, Star, Tgfb1, Wnt7a (PMID 22112501)
- Hmgcr, Hmgcs1, Hsd3b1 (PMID 26934186)
- Hsd3b3, Lhcgr (PMID 32693021)

Di-n-hexyl phthalate results in decreased expression of protein:
- Hsd11b1, Hsd3b1, Hsd3b3, Lhcgr, Ppargc1a, Sirt1 (PMID 32693021)
- Cyp11a1, Cyp17a1 (PMID 26934186)

Di-n-hexyl phthalate results in increased expression of mRNA:
- Dhh (PMID 32693021)
- Cela3b (PMID 33983380)
- Esr1 (PMID 22112501)
- Hsd17b3 (PMID 26934186)

Di-n-hexyl phthalate results in increased phosphorylation of protein:
- Gsk3b, Mapk1, Mapk3 (PMID 32693021)

Di-n-hexyl phthalate results in increased expression of protein:
- Dhh, Lhb (PMID 32693021)

Effects on cell and tissue processes:
- di-n-hexyl phthalate results in decreased androgen biosynthetic process, in Testis (PMID 26934186)
- [di-n-hexyl phthalate results in decreased androgen biosynthetic process] which results in decreased abundance of Androstenedione, in Testis (PMID 26934186)
- [di-n-hexyl phthalate results in decreased androgen biosynthetic process] which results in decreased abundance of Testosterone, in Testis (PMID 26934186)
- di-n-hexyl phthalate results in increased cell population proliferation, in Leydig Cells (PMID 32693021)
- di-n-hexyl phthalate affects cell volume homeostasis, in Leydig Cells (PMID 32693021)
- di-n-hexyl phthalate affects embryonic skeletal system development, in Fetus (PMID 19391110)
- di-n-hexyl phthalate results in decreased ossification, in Fetus (PMID 19391110)
- di-n-hexyl phthalate affects testosterone biosynthetic process, in Serum (PMID 32693021)
- di-n-hexyl phthalate affects testosterone biosynthetic process, in Fetus, Testis (PMID 33983380)
- [di-n-hexyl phthalate affects testosterone biosynthetic process] which affects the abundance of Testosterone, in Serum (PMID 32693021)
- [di-n-hexyl phthalate affects testosterone biosynthetic process] which results in decreased abundance of Testosterone, in Fetus, Testis (PMID 33983380)
- di-n-hexyl phthalate results in decreased testosterone biosynthetic process, in Fetus, Testis (PMID 23754470)
